Parallel PI3K, AKT and mTOR inhibition is required to control feedback loops that limit tumor therapy
Parallel PI3K, AKT and mTOR inhibition is required to control feedback loops that limit tumor therapy. Anuja Sathe, et al. PLoS One. 2018;13(1):e0190854. PMC5777650, F6

(A) For successful therapy response, dual mTOR and PI3K inhibition is required to inhibit 4E-BP1 activity (B) Inhibition of PI3K leads to PDK1-mediated AKT rephosphorylation that does not require PIP3 and mTORC2 (C) Combination therapy with dual PI3K/mTOR and AKT inhibitors results in AKT and 4E-BP1 dephosphorylation, induction of apoptosis and reduction of cell growth to enable effective tumor supression.

Candidate Homo sapiens genes, from OCR of the figure and alias matching: PIR, PDK1, RICTOR, MTOR
